(2Z,4Z)-2-Hydroxyhexa-2,4-dienoate
KEGG compound C20240
Also called: (2Z,4Z)-2-Hydroxyhexa-2,4-dienoic acid

Properties
- Formula: C6H8O3
- Exact mass: 128.0473
- Mol weight: 128.1259

Reactions
- 3-Hydroxy-5,9,17-trioxo-4,5:9,10-disecoandrosta-1(10),2-dien-4-oate + H2O <=> 3-[(3aS,4S,7aS)-7a-Methyl-1,5-dioxo-octahydro-1H-inden-4-yl]propanoate + (2Z,4Z)-2-Hydroxyhexa-2,4-dienoate (R09883, EC 3.7.1.17)
- 4-Hydroxy-2-oxohexanoic acid <=> (2Z,4Z)-2-Hydroxyhexa-2,4-dienoate + H2O (R09960, EC 4.2.1.132)

Cross-references
- PubChem: 163311983
